MAGEA1 (melanoma antigen family A, 1 (directs expression of antigen MZ2-E))
Signalling relations curated in SPIKE. Organism: Homo sapiens.

Interacts with: HLA-B (IP) [PMID 16189514]; SH3GLB2 (IP) [PMID 16189514]; TRIM31 (IP) [PMID 16189514]; UQCRB (IP) [PMID 16189514]; MIEF1 (Y2H) [PMID 17145710]